MNXR150765: S-adenosyl-L-methionine:squalene C-methyltransferase

Reaction: 2 S-adenosyl-L-homocysteine (MNXM1102167) + 2 H(+) (MNXM1) + 3,22-dimethyl-1,2,23,24-tetradehydro-2,3,22,23-tetrahydrosqualene (MNXM741684) = 2 S-adenosyl-L-methionine (MNXM1363767) + squalene (MNXM1363956)
Mass and charge balanced.
Compounds:
- S-adenosyl-L-homocysteine (MNXM1102167; chebi:57856), C14H20N6O5S, charge 0, SMILES NC1=NC=NC2=C1N=CN2[C@@H]1O[C@H](CSCC[C@H]([NH3+])C(=O)[O-])[C@@H](O)[C@H]1O
- H(+) (MNXM1; mnx:PROTON), H, charge 1, SMILES [H+]
- 3,22-dimethyl-1,2,23,24-tetradehydro-2,3,22,23-tetrahydrosqualene (MNXM741684; chebi:70861), C32H54, charge 0, SMILES C=C(C)C(C)CC/C(C)=C/CC/C(C)=C/CC/C=C(\C)CC/C=C(\C)CCC(C)C(=C)C
- S-adenosyl-L-methionine (MNXM1363767; chebi:59789), C15H23N6O5S, charge 1, SMILES C[S+](CC[C@H]([NH3+])C(=O)[O-])C[C@H]1O[C@@H](N2C=NC3=C2N=CN=C3N)[C@H](O)[C@@H]1O
- squalene (MNXM1363956; chebi:15440), C30H50, charge 0, SMILES CC(C)=CCC/C(C)=C/CC/C(C)=C/CC/C=C(\C)CC/C=C(\C)CCC=C(C)C
EC numbers: 2.1.1.262 (squalene methyltransferase)

The same reaction in each source database:
- KEGG R10169 (S-adenosyl-L-methionine:squalene C-methyltransferase): 2 S-Adenosyl-L-methionine + Squalene <=> 2 S-Adenosyl-L-homocysteine + 3,22-Dimethyl-1,2,23,24-tetradehydro-2,3,22,23-tetrahydrosqualene
- Rhea 34643: squalene + 2 S-adenosyl-L-methionine = 3,22-dimethyl-1,2,23,24-tetradehydro-2,3,22,23-tetrahydrosqualene + 2 S-adenosyl-L-homocysteine + 2 H(+)
- ModelSEED rxn40057 (S-adenosyl-L-methionine:squalene C-methyltransferase): 2 S-Adenosyl-L-methionine + Supraene = 2 S-Adenosyl-homocysteine + 2 H+ + 3,22-Dimethyl-1,2,23,24-tetradehydro-2,3,22,23-tetrahydrosqualene
